A human gene variant entry

[Variations]
mutations; OmimVar: 600844

[Networks]
Calcium signaling (nt06528)
Neuroactive ligand signaling (nt06544)

[Diseases]
Deafness, autosomal dominant (H00604)

Name of this variant: P2RX2 mutation
KEGG variant 22953v1, Homo sapiens
Type: Loss of function
Gene: P2RX2  P2X purinoceptor 2 isoform A

[References]
Yan D et al. Mutation of the ATP-gated P2X(2) receptor leads to progressive hearing loss and increased susceptibility to noise. Proc Natl Acad Sci U S A 110:2228-33 (2013) doi:10.1073/pnas.1222285110
